ModelSEED biochemistry: EC 1.1.1 (part 11 of 21)

2397 reactions.

rxn36194 | alcohol dehydrogenase [NAD(P)+] | NADP + H+ + Geraniol <=> NADPH + (S)-(-)-Citronellal | EC 1.1.1.71; dG'0 5.7 +/- 0.5 kcal/mol (eQuilibrator); MetaCyc ALCOHOL-DEHYDROGENASE-NADP+-RXN; also called alcohol dehydrogenase [NAD(P)]; alcohol:NAD(P)+ oxidoreductase; aldehyde reductase (NADPH/NADH); retinal reductase; not balanced as written (CI:-2)
rxn36195 | alcohol dehydrogenase [NAD(P)+] | NAD + H+ + Geraniol <=> NADH + (S)-(-)-Citronellal | EC 1.1.1.71; dG'0 5.7 +/- 0.5 kcal/mol (eQuilibrator); MetaCyc ALCOHOL-DEHYDROGENASE-NADP+-RXN; also called alcohol dehydrogenase [NAD(P)]; alcohol:NAD(P)+ oxidoreductase; aldehyde reductase (NADPH/NADH); retinal reductase; not balanced as written (CI:-2)
rxn36196 | alcohol dehydrogenase [NAD(P)+] | NADPH + Decanal => NADP + 5 H+ + (+)-cis-verbenol | EC 1.1.1.71; MetaCyc ALCOHOL-DEHYDROGENASE-NADP+-RXN; also called alcohol dehydrogenase [NAD(P)]; alcohol:NAD(P)+ oxidoreductase; aldehyde reductase (NADPH/NADH); retinal reductase; not balanced as written (CI:-6)
rxn36197 | alcohol dehydrogenase [NAD(P)+] | NADH + Decanal => NAD + 5 H+ + (+)-cis-verbenol | EC 1.1.1.71; MetaCyc ALCOHOL-DEHYDROGENASE-NADP+-RXN; also called alcohol dehydrogenase [NAD(P)]; alcohol:NAD(P)+ oxidoreductase; aldehyde reductase (NADPH/NADH); retinal reductase; not balanced as written (CI:-6)
rxn36198 | alcohol dehydrogenase [NAD(P)+] | NADPH + Decanal => NADP + 5 H+ + (+)-trans-verbenol | EC 1.1.1.71; MetaCyc ALCOHOL-DEHYDROGENASE-NADP+-RXN; also called alcohol dehydrogenase [NAD(P)]; alcohol:NAD(P)+ oxidoreductase; aldehyde reductase (NADPH/NADH); retinal reductase; not balanced as written (CI:-6)
rxn36199 | alcohol dehydrogenase [NAD(P)+] | NADH + Decanal => NAD + 5 H+ + (+)-trans-verbenol | EC 1.1.1.71; MetaCyc ALCOHOL-DEHYDROGENASE-NADP+-RXN; also called alcohol dehydrogenase [NAD(P)]; alcohol:NAD(P)+ oxidoreductase; aldehyde reductase (NADPH/NADH); retinal reductase; not balanced as written (CI:-6)
rxn36200 | alcohol dehydrogenase [NAD(P)+] | NADP + 5 H+ + (-)-ipsdienol <=> NADPH + Decanal | EC 1.1.1.71; MetaCyc ALCOHOL-DEHYDROGENASE-NADP+-RXN; also called alcohol dehydrogenase [NAD(P)]; alcohol:NAD(P)+ oxidoreductase; aldehyde reductase (NADPH/NADH); retinal reductase; not balanced as written (CI:-6)
rxn36201 | alcohol dehydrogenase [NAD(P)+] | NAD + 5 H+ + (-)-ipsdienol <=> NADH + Decanal | EC 1.1.1.71; MetaCyc ALCOHOL-DEHYDROGENASE-NADP+-RXN; also called alcohol dehydrogenase [NAD(P)]; alcohol:NAD(P)+ oxidoreductase; aldehyde reductase (NADPH/NADH); retinal reductase; not balanced as written (CI:-6)
rxn36202 | alcohol dehydrogenase [NAD(P)+] | NADP + 5 H+ + (+)-ipsdienol <=> NADPH + Decanal | EC 1.1.1.71; MetaCyc ALCOHOL-DEHYDROGENASE-NADP+-RXN; also called alcohol dehydrogenase [NAD(P)]; alcohol:NAD(P)+ oxidoreductase; aldehyde reductase (NADPH/NADH); retinal reductase; not balanced as written (CI:-6)
rxn36203 | alcohol dehydrogenase [NAD(P)+] | NAD + 5 H+ + (+)-ipsdienol <=> NADH + Decanal | EC 1.1.1.71; MetaCyc ALCOHOL-DEHYDROGENASE-NADP+-RXN; also called alcohol dehydrogenase [NAD(P)]; alcohol:NAD(P)+ oxidoreductase; aldehyde reductase (NADPH/NADH); retinal reductase; not balanced as written (CI:-6)
rxn36204 | alcohol dehydrogenase [NAD(P)+] | NADP + 3 H+ + (-)-Linalool <=> NADPH + Decanal | EC 1.1.1.71; MetaCyc ALCOHOL-DEHYDROGENASE-NADP+-RXN; also called alcohol dehydrogenase [NAD(P)]; alcohol:NAD(P)+ oxidoreductase; aldehyde reductase (NADPH/NADH); retinal reductase; not balanced as written (CI:-4)
rxn36205 | alcohol dehydrogenase [NAD(P)+] | NAD + 3 H+ + (-)-Linalool <=> NADH + Decanal | EC 1.1.1.71; MetaCyc ALCOHOL-DEHYDROGENASE-NADP+-RXN; also called alcohol dehydrogenase [NAD(P)]; alcohol:NAD(P)+ oxidoreductase; aldehyde reductase (NADPH/NADH); retinal reductase; not balanced as written (CI:-4)
rxn36206 | alcohol dehydrogenase [NAD(P)+] | NADP + 3 H+ + (+)-Linalool <=> NADPH + Decanal | EC 1.1.1.71; MetaCyc ALCOHOL-DEHYDROGENASE-NADP+-RXN; also called alcohol dehydrogenase [NAD(P)]; alcohol:NAD(P)+ oxidoreductase; aldehyde reductase (NADPH/NADH); retinal reductase; not balanced as written (CI:-4)
rxn36207 | alcohol dehydrogenase [NAD(P)+] | NAD + 3 H+ + (+)-Linalool <=> NADH + Decanal | EC 1.1.1.71; MetaCyc ALCOHOL-DEHYDROGENASE-NADP+-RXN; also called alcohol dehydrogenase [NAD(P)]; alcohol:NAD(P)+ oxidoreductase; aldehyde reductase (NADPH/NADH); retinal reductase; not balanced as written (CI:-4)
rxn36208 | alcohol dehydrogenase [NAD(P)+] | NADPH + Decanal => NADP + 5 H+ + Neral | EC 1.1.1.71; MetaCyc ALCOHOL-DEHYDROGENASE-NADP+-RXN; also called alcohol dehydrogenase [NAD(P)]; alcohol:NAD(P)+ oxidoreductase; aldehyde reductase (NADPH/NADH); retinal reductase; not balanced as written (CI:-6)
rxn36209 | alcohol dehydrogenase [NAD(P)+] | NADH + Decanal => NAD + 5 H+ + Neral | EC 1.1.1.71; MetaCyc ALCOHOL-DEHYDROGENASE-NADP+-RXN; also called alcohol dehydrogenase [NAD(P)]; alcohol:NAD(P)+ oxidoreductase; aldehyde reductase (NADPH/NADH); retinal reductase; not balanced as written (CI:-6)
rxn36210 | alcohol dehydrogenase [NAD(P)+] | NADP + 3 H+ + Geraniol <=> NADPH + Decanal | EC 1.1.1.71; MetaCyc ALCOHOL-DEHYDROGENASE-NADP+-RXN; also called alcohol dehydrogenase [NAD(P)]; alcohol:NAD(P)+ oxidoreductase; aldehyde reductase (NADPH/NADH); retinal reductase; not balanced as written (CI:-4)
rxn36211 | alcohol dehydrogenase [NAD(P)+] | NAD + 3 H+ + Geraniol <=> NADH + Decanal | EC 1.1.1.71; MetaCyc ALCOHOL-DEHYDROGENASE-NADP+-RXN; also called alcohol dehydrogenase [NAD(P)]; alcohol:NAD(P)+ oxidoreductase; aldehyde reductase (NADPH/NADH); retinal reductase; not balanced as written (CI:-4)
rxn36212 | alcohol dehydrogenase [NAD(P)+] | NADPH + 7 H+ + Crocetin dialdehyde => NADP + abietadiene-diol | EC 1.1.1.71; MetaCyc ALCOHOL-DEHYDROGENASE-NADP+-RXN; also called alcohol dehydrogenase [NAD(P)]; alcohol:NAD(P)+ oxidoreductase; aldehyde reductase (NADPH/NADH); retinal reductase; not balanced as written (CI:6)
rxn36213 | alcohol dehydrogenase [NAD(P)+] | NADH + 7 H+ + Crocetin dialdehyde => NAD + abietadiene-diol | EC 1.1.1.71; MetaCyc ALCOHOL-DEHYDROGENASE-NADP+-RXN; also called alcohol dehydrogenase [NAD(P)]; alcohol:NAD(P)+ oxidoreductase; aldehyde reductase (NADPH/NADH); retinal reductase; not balanced as written (CI:6)
rxn36214 | alcohol dehydrogenase [NAD(P)+] | NADPH + 7 H+ + Crocetin dialdehyde => NADP + levopiramadiene-diol | EC 1.1.1.71; MetaCyc ALCOHOL-DEHYDROGENASE-NADP+-RXN; also called alcohol dehydrogenase [NAD(P)]; alcohol:NAD(P)+ oxidoreductase; aldehyde reductase (NADPH/NADH); retinal reductase; not balanced as written (CI:6)
rxn36215 | alcohol dehydrogenase [NAD(P)+] | NADH + 7 H+ + Crocetin dialdehyde => NAD + levopiramadiene-diol | EC 1.1.1.71; MetaCyc ALCOHOL-DEHYDROGENASE-NADP+-RXN; also called alcohol dehydrogenase [NAD(P)]; alcohol:NAD(P)+ oxidoreductase; aldehyde reductase (NADPH/NADH); retinal reductase; not balanced as written (CI:6)
rxn36216 | alcohol dehydrogenase [NAD(P)+] | NADP + neoabietadiene-diol <=> NADPH + 7 H+ + Crocetin dialdehyde | EC 1.1.1.71; MetaCyc ALCOHOL-DEHYDROGENASE-NADP+-RXN; also called alcohol dehydrogenase [NAD(P)]; alcohol:NAD(P)+ oxidoreductase; aldehyde reductase (NADPH/NADH); retinal reductase; not balanced as written (CI:6)
rxn36217 | alcohol dehydrogenase [NAD(P)+] | NAD + neoabietadiene-diol <=> NADH + 7 H+ + Crocetin dialdehyde | EC 1.1.1.71; MetaCyc ALCOHOL-DEHYDROGENASE-NADP+-RXN; also called alcohol dehydrogenase [NAD(P)]; alcohol:NAD(P)+ oxidoreductase; aldehyde reductase (NADPH/NADH); retinal reductase; not balanced as written (CI:6)
rxn36218 | alcohol dehydrogenase [NAD(P)+] | NADP + palustradiene-diol <=> NADPH + 7 H+ + Crocetin dialdehyde | EC 1.1.1.71; MetaCyc ALCOHOL-DEHYDROGENASE-NADP+-RXN; also called alcohol dehydrogenase [NAD(P)]; alcohol:NAD(P)+ oxidoreductase; aldehyde reductase (NADPH/NADH); retinal reductase; not balanced as written (CI:6)
rxn36219 | alcohol dehydrogenase [NAD(P)+] | NAD + palustradiene-diol <=> NADH + 7 H+ + Crocetin dialdehyde | EC 1.1.1.71; MetaCyc ALCOHOL-DEHYDROGENASE-NADP+-RXN; also called alcohol dehydrogenase [NAD(P)]; alcohol:NAD(P)+ oxidoreductase; aldehyde reductase (NADPH/NADH); retinal reductase; not balanced as written (CI:6)
rxn36220 | alcohol dehydrogenase [NAD(P)+] | NADPH + 5 H+ + Crocetin dialdehyde => NADP + dehydroabietadiene-diol | EC 1.1.1.71; MetaCyc ALCOHOL-DEHYDROGENASE-NADP+-RXN; also called alcohol dehydrogenase [NAD(P)]; alcohol:NAD(P)+ oxidoreductase; aldehyde reductase (NADPH/NADH); retinal reductase; not balanced as written (CI:4)
rxn36221 | alcohol dehydrogenase [NAD(P)+] | NADH + 5 H+ + Crocetin dialdehyde => NAD + dehydroabietadiene-diol | EC 1.1.1.71; MetaCyc ALCOHOL-DEHYDROGENASE-NADP+-RXN; also called alcohol dehydrogenase [NAD(P)]; alcohol:NAD(P)+ oxidoreductase; aldehyde reductase (NADPH/NADH); retinal reductase; not balanced as written (CI:4)
rxn36222 | alcohol dehydrogenase [NAD(P)+] | NADP + isopimara-7,15-diene-diol <=> NADPH + 7 H+ + Crocetin dialdehyde | EC 1.1.1.71; MetaCyc ALCOHOL-DEHYDROGENASE-NADP+-RXN; also called alcohol dehydrogenase [NAD(P)]; alcohol:NAD(P)+ oxidoreductase; aldehyde reductase (NADPH/NADH); retinal reductase; not balanced as written (CI:6)
rxn36223 | alcohol dehydrogenase [NAD(P)+] | NAD + isopimara-7,15-diene-diol <=> NADH + 7 H+ + Crocetin dialdehyde | EC 1.1.1.71; MetaCyc ALCOHOL-DEHYDROGENASE-NADP+-RXN; also called alcohol dehydrogenase [NAD(P)]; alcohol:NAD(P)+ oxidoreductase; aldehyde reductase (NADPH/NADH); retinal reductase; not balanced as written (CI:6)
rxn36224 | alcohol dehydrogenase [NAD(P)+] | NADP + Abietol <=> NADPH + H+ + Abietal | EC 1.1.1.71; dG'0 6.9 +/- 0.3 kcal/mol (eQuilibrator); MetaCyc ALCOHOL-DEHYDROGENASE-NADP+-RXN; also called alcohol dehydrogenase [NAD(P)]; alcohol:NAD(P)+ oxidoreductase; aldehyde reductase (NADPH/NADH); retinal reductase
rxn36225 | alcohol dehydrogenase [NAD(P)+] | NAD + Abietol <=> NADH + H+ + Abietal | EC 1.1.1.71; dG'0 6.9 +/- 0.3 kcal/mol (eQuilibrator); MetaCyc ALCOHOL-DEHYDROGENASE-NADP+-RXN; also called alcohol dehydrogenase [NAD(P)]; alcohol:NAD(P)+ oxidoreductase; aldehyde reductase (NADPH/NADH); retinal reductase
rxn36226 | alcohol dehydrogenase [NAD(P)+] | NADP + Abietol <=> NADPH + H+ + levopimaradienal | EC 1.1.1.71; dG'0 6.9 +/- 0.3 kcal/mol (eQuilibrator); MetaCyc ALCOHOL-DEHYDROGENASE-NADP+-RXN; also called alcohol dehydrogenase [NAD(P)]; alcohol:NAD(P)+ oxidoreductase; aldehyde reductase (NADPH/NADH); retinal reductase
rxn36227 | alcohol dehydrogenase [NAD(P)+] | NAD + Abietol <=> NADH + H+ + levopimaradienal | EC 1.1.1.71; dG'0 6.9 +/- 0.3 kcal/mol (eQuilibrator); MetaCyc ALCOHOL-DEHYDROGENASE-NADP+-RXN; also called alcohol dehydrogenase [NAD(P)]; alcohol:NAD(P)+ oxidoreductase; aldehyde reductase (NADPH/NADH); retinal reductase
rxn36228 | alcohol dehydrogenase [NAD(P)+] | NADP + Abietol <=> NADPH + H+ + neoabietadienal | EC 1.1.1.71; dG'0 9.6 +/- 0.6 kcal/mol (eQuilibrator); MetaCyc ALCOHOL-DEHYDROGENASE-NADP+-RXN; also called alcohol dehydrogenase [NAD(P)]; alcohol:NAD(P)+ oxidoreductase; aldehyde reductase (NADPH/NADH); retinal reductase
rxn36229 | alcohol dehydrogenase [NAD(P)+] | NAD + Abietol <=> NADH + H+ + neoabietadienal | EC 1.1.1.71; dG'0 9.6 +/- 0.6 kcal/mol (eQuilibrator); MetaCyc ALCOHOL-DEHYDROGENASE-NADP+-RXN; also called alcohol dehydrogenase [NAD(P)]; alcohol:NAD(P)+ oxidoreductase; aldehyde reductase (NADPH/NADH); retinal reductase
rxn36230 | alcohol dehydrogenase [NAD(P)+] | NADP + Abietol <=> NADPH + H+ + Palustradienal | EC 1.1.1.71; MetaCyc ALCOHOL-DEHYDROGENASE-NADP+-RXN; also called alcohol dehydrogenase [NAD(P)]; alcohol:NAD(P)+ oxidoreductase; aldehyde reductase (NADPH/NADH); retinal reductase
rxn36231 | alcohol dehydrogenase [NAD(P)+] | NAD + Abietol <=> NADH + H+ + Palustradienal | EC 1.1.1.71; MetaCyc ALCOHOL-DEHYDROGENASE-NADP+-RXN; also called alcohol dehydrogenase [NAD(P)]; alcohol:NAD(P)+ oxidoreductase; aldehyde reductase (NADPH/NADH); retinal reductase
rxn36232 | alcohol dehydrogenase [NAD(P)+] | NADP + Abietol => NADPH + 3 H+ + dehydroabietadienal | EC 1.1.1.71; MetaCyc ALCOHOL-DEHYDROGENASE-NADP+-RXN; also called alcohol dehydrogenase [NAD(P)]; alcohol:NAD(P)+ oxidoreductase; aldehyde reductase (NADPH/NADH); retinal reductase; not balanced as written (CI:2)
rxn36233 | alcohol dehydrogenase [NAD(P)+] | NAD + Abietol => NADH + 3 H+ + dehydroabietadienal | EC 1.1.1.71; MetaCyc ALCOHOL-DEHYDROGENASE-NADP+-RXN; also called alcohol dehydrogenase [NAD(P)]; alcohol:NAD(P)+ oxidoreductase; aldehyde reductase (NADPH/NADH); retinal reductase; not balanced as written (CI:2)
rxn36234 | alcohol dehydrogenase [NAD(P)+] | NADPH + H+ + Isopimaradienal => NADP + Abietol | EC 1.1.1.71; MetaCyc ALCOHOL-DEHYDROGENASE-NADP+-RXN; also called alcohol dehydrogenase [NAD(P)]; alcohol:NAD(P)+ oxidoreductase; aldehyde reductase (NADPH/NADH); retinal reductase
rxn36235 | alcohol dehydrogenase [NAD(P)+] | NADH + H+ + Isopimaradienal => NAD + Abietol | EC 1.1.1.71; MetaCyc ALCOHOL-DEHYDROGENASE-NADP+-RXN; also called alcohol dehydrogenase [NAD(P)]; alcohol:NAD(P)+ oxidoreductase; aldehyde reductase (NADPH/NADH); retinal reductase
rxn36236 | alcohol dehydrogenase [NAD(P)+] | NADP + levopimaradienol <=> NADPH + H+ + Abietal | EC 1.1.1.71; dG'0 6.9 +/- 0.3 kcal/mol (eQuilibrator); MetaCyc ALCOHOL-DEHYDROGENASE-NADP+-RXN; also called alcohol dehydrogenase [NAD(P)]; alcohol:NAD(P)+ oxidoreductase; aldehyde reductase (NADPH/NADH); retinal reductase
rxn36237 | alcohol dehydrogenase [NAD(P)+] | NAD + levopimaradienol <=> NADH + H+ + Abietal | EC 1.1.1.71; dG'0 6.9 +/- 0.3 kcal/mol (eQuilibrator); MetaCyc ALCOHOL-DEHYDROGENASE-NADP+-RXN; also called alcohol dehydrogenase [NAD(P)]; alcohol:NAD(P)+ oxidoreductase; aldehyde reductase (NADPH/NADH); retinal reductase
rxn36238 | alcohol dehydrogenase [NAD(P)+] | NADP + neoabietadienol <=> NADPH + H+ + Abietal | EC 1.1.1.71; dG'0 4.2 +/- 0.6 kcal/mol (eQuilibrator); MetaCyc ALCOHOL-DEHYDROGENASE-NADP+-RXN; also called alcohol dehydrogenase [NAD(P)]; alcohol:NAD(P)+ oxidoreductase; aldehyde reductase (NADPH/NADH); retinal reductase
rxn36239 | alcohol dehydrogenase [NAD(P)+] | NAD + neoabietadienol <=> NADH + H+ + Abietal | EC 1.1.1.71; dG'0 4.2 +/- 0.6 kcal/mol (eQuilibrator); MetaCyc ALCOHOL-DEHYDROGENASE-NADP+-RXN; also called alcohol dehydrogenase [NAD(P)]; alcohol:NAD(P)+ oxidoreductase; aldehyde reductase (NADPH/NADH); retinal reductase
rxn36240 | alcohol dehydrogenase [NAD(P)+] | NADP + Palustradienol <=> NADPH + H+ + Abietal | EC 1.1.1.71; MetaCyc ALCOHOL-DEHYDROGENASE-NADP+-RXN; also called alcohol dehydrogenase [NAD(P)]; alcohol:NAD(P)+ oxidoreductase; aldehyde reductase (NADPH/NADH); retinal reductase
rxn36241 | alcohol dehydrogenase [NAD(P)+] | NAD + Palustradienol <=> NADH + H+ + Abietal | EC 1.1.1.71; MetaCyc ALCOHOL-DEHYDROGENASE-NADP+-RXN; also called alcohol dehydrogenase [NAD(P)]; alcohol:NAD(P)+ oxidoreductase; aldehyde reductase (NADPH/NADH); retinal reductase
rxn36242 | alcohol dehydrogenase [NAD(P)+] | NADPH + Abietal => NADP + H+ + dehydroabietadienol | EC 1.1.1.71; MetaCyc ALCOHOL-DEHYDROGENASE-NADP+-RXN; also called alcohol dehydrogenase [NAD(P)]; alcohol:NAD(P)+ oxidoreductase; aldehyde reductase (NADPH/NADH); retinal reductase; not balanced as written (CI:-2)
rxn36243 | alcohol dehydrogenase [NAD(P)+] | NADH + Abietal => NAD + H+ + dehydroabietadienol | EC 1.1.1.71; MetaCyc ALCOHOL-DEHYDROGENASE-NADP+-RXN; also called alcohol dehydrogenase [NAD(P)]; alcohol:NAD(P)+ oxidoreductase; aldehyde reductase (NADPH/NADH); retinal reductase; not balanced as written (CI:-2)
rxn36244 | alcohol dehydrogenase [NAD(P)+] | NADP + Isopimaradienol => NADPH + H+ + Abietal | EC 1.1.1.71; MetaCyc ALCOHOL-DEHYDROGENASE-NADP+-RXN; also called alcohol dehydrogenase [NAD(P)]; alcohol:NAD(P)+ oxidoreductase; aldehyde reductase (NADPH/NADH); retinal reductase
rxn36245 | alcohol dehydrogenase [NAD(P)+] | NAD + Isopimaradienol => NADH + H+ + Abietal | EC 1.1.1.71; MetaCyc ALCOHOL-DEHYDROGENASE-NADP+-RXN; also called alcohol dehydrogenase [NAD(P)]; alcohol:NAD(P)+ oxidoreductase; aldehyde reductase (NADPH/NADH); retinal reductase
rxn36246 | alcohol dehydrogenase [NAD(P)+] | NADP + levopimaradienol <=> NADPH + H+ + levopimaradienal | EC 1.1.1.71; dG'0 6.9 +/- 0.3 kcal/mol (eQuilibrator); MetaCyc ALCOHOL-DEHYDROGENASE-NADP+-RXN; also called alcohol dehydrogenase [NAD(P)]; alcohol:NAD(P)+ oxidoreductase; aldehyde reductase (NADPH/NADH); retinal reductase
rxn36247 | alcohol dehydrogenase [NAD(P)+] | NAD + levopimaradienol <=> NADH + H+ + levopimaradienal | EC 1.1.1.71; dG'0 6.9 +/- 0.3 kcal/mol (eQuilibrator); MetaCyc ALCOHOL-DEHYDROGENASE-NADP+-RXN; also called alcohol dehydrogenase [NAD(P)]; alcohol:NAD(P)+ oxidoreductase; aldehyde reductase (NADPH/NADH); retinal reductase
rxn36248 | alcohol dehydrogenase [NAD(P)+] | NADP + levopimaradienol <=> NADPH + H+ + neoabietadienal | EC 1.1.1.71; dG'0 9.6 +/- 0.6 kcal/mol (eQuilibrator); MetaCyc ALCOHOL-DEHYDROGENASE-NADP+-RXN; also called alcohol dehydrogenase [NAD(P)]; alcohol:NAD(P)+ oxidoreductase; aldehyde reductase (NADPH/NADH); retinal reductase
rxn36249 | alcohol dehydrogenase [NAD(P)+] | NAD + levopimaradienol <=> NADH + H+ + neoabietadienal | EC 1.1.1.71; dG'0 9.6 +/- 0.6 kcal/mol (eQuilibrator); MetaCyc ALCOHOL-DEHYDROGENASE-NADP+-RXN; also called alcohol dehydrogenase [NAD(P)]; alcohol:NAD(P)+ oxidoreductase; aldehyde reductase (NADPH/NADH); retinal reductase
rxn36250 | alcohol dehydrogenase [NAD(P)+] | NADP + levopimaradienol <=> NADPH + H+ + Palustradienal | EC 1.1.1.71; MetaCyc ALCOHOL-DEHYDROGENASE-NADP+-RXN; also called alcohol dehydrogenase [NAD(P)]; alcohol:NAD(P)+ oxidoreductase; aldehyde reductase (NADPH/NADH); retinal reductase
rxn36251 | alcohol dehydrogenase [NAD(P)+] | NAD + levopimaradienol <=> NADH + H+ + Palustradienal | EC 1.1.1.71; MetaCyc ALCOHOL-DEHYDROGENASE-NADP+-RXN; also called alcohol dehydrogenase [NAD(P)]; alcohol:NAD(P)+ oxidoreductase; aldehyde reductase (NADPH/NADH); retinal reductase
rxn36252 | alcohol dehydrogenase [NAD(P)+] | NADP + levopimaradienol => NADPH + 3 H+ + dehydroabietadienal | EC 1.1.1.71; MetaCyc ALCOHOL-DEHYDROGENASE-NADP+-RXN; also called alcohol dehydrogenase [NAD(P)]; alcohol:NAD(P)+ oxidoreductase; aldehyde reductase (NADPH/NADH); retinal reductase; not balanced as written (CI:2)
rxn36253 | alcohol dehydrogenase [NAD(P)+] | NAD + levopimaradienol => NADH + 3 H+ + dehydroabietadienal | EC 1.1.1.71; MetaCyc ALCOHOL-DEHYDROGENASE-NADP+-RXN; also called alcohol dehydrogenase [NAD(P)]; alcohol:NAD(P)+ oxidoreductase; aldehyde reductase (NADPH/NADH); retinal reductase; not balanced as written (CI:2)
rxn36254 | alcohol dehydrogenase [NAD(P)+] | NADPH + H+ + Isopimaradienal => NADP + levopimaradienol | EC 1.1.1.71; MetaCyc ALCOHOL-DEHYDROGENASE-NADP+-RXN; also called alcohol dehydrogenase [NAD(P)]; alcohol:NAD(P)+ oxidoreductase; aldehyde reductase (NADPH/NADH); retinal reductase
rxn36255 | alcohol dehydrogenase [NAD(P)+] | NADH + H+ + Isopimaradienal => NAD + levopimaradienol | EC 1.1.1.71; MetaCyc ALCOHOL-DEHYDROGENASE-NADP+-RXN; also called alcohol dehydrogenase [NAD(P)]; alcohol:NAD(P)+ oxidoreductase; aldehyde reductase (NADPH/NADH); retinal reductase
rxn36256 | alcohol dehydrogenase [NAD(P)+] | NADP + neoabietadienol <=> NADPH + H+ + levopimaradienal | EC 1.1.1.71; dG'0 4.2 +/- 0.6 kcal/mol (eQuilibrator); MetaCyc ALCOHOL-DEHYDROGENASE-NADP+-RXN; also called alcohol dehydrogenase [NAD(P)]; alcohol:NAD(P)+ oxidoreductase; aldehyde reductase (NADPH/NADH); retinal reductase
rxn36257 | alcohol dehydrogenase [NAD(P)+] | NAD + neoabietadienol <=> NADH + H+ + levopimaradienal | EC 1.1.1.71; dG'0 4.2 +/- 0.6 kcal/mol (eQuilibrator); MetaCyc ALCOHOL-DEHYDROGENASE-NADP+-RXN; also called alcohol dehydrogenase [NAD(P)]; alcohol:NAD(P)+ oxidoreductase; aldehyde reductase (NADPH/NADH); retinal reductase
rxn36258 | alcohol dehydrogenase [NAD(P)+] | NADP + Palustradienol <=> NADPH + H+ + levopimaradienal | EC 1.1.1.71; MetaCyc ALCOHOL-DEHYDROGENASE-NADP+-RXN; also called alcohol dehydrogenase [NAD(P)]; alcohol:NAD(P)+ oxidoreductase; aldehyde reductase (NADPH/NADH); retinal reductase
rxn36259 | alcohol dehydrogenase [NAD(P)+] | NAD + Palustradienol <=> NADH + H+ + levopimaradienal | EC 1.1.1.71; MetaCyc ALCOHOL-DEHYDROGENASE-NADP+-RXN; also called alcohol dehydrogenase [NAD(P)]; alcohol:NAD(P)+ oxidoreductase; aldehyde reductase (NADPH/NADH); retinal reductase
rxn36260 | alcohol dehydrogenase [NAD(P)+] | NADPH + levopimaradienal => NADP + H+ + dehydroabietadienol | EC 1.1.1.71; MetaCyc ALCOHOL-DEHYDROGENASE-NADP+-RXN; also called alcohol dehydrogenase [NAD(P)]; alcohol:NAD(P)+ oxidoreductase; aldehyde reductase (NADPH/NADH); retinal reductase; not balanced as written (CI:-2)
rxn36261 | alcohol dehydrogenase [NAD(P)+] | NADH + levopimaradienal => NAD + H+ + dehydroabietadienol | EC 1.1.1.71; MetaCyc ALCOHOL-DEHYDROGENASE-NADP+-RXN; also called alcohol dehydrogenase [NAD(P)]; alcohol:NAD(P)+ oxidoreductase; aldehyde reductase (NADPH/NADH); retinal reductase; not balanced as written (CI:-2)
rxn36262 | alcohol dehydrogenase [NAD(P)+] | NADP + Isopimaradienol => NADPH + H+ + levopimaradienal | EC 1.1.1.71; MetaCyc ALCOHOL-DEHYDROGENASE-NADP+-RXN; also called alcohol dehydrogenase [NAD(P)]; alcohol:NAD(P)+ oxidoreductase; aldehyde reductase (NADPH/NADH); retinal reductase
rxn36263 | alcohol dehydrogenase [NAD(P)+] | NAD + Isopimaradienol => NADH + H+ + levopimaradienal | EC 1.1.1.71; MetaCyc ALCOHOL-DEHYDROGENASE-NADP+-RXN; also called alcohol dehydrogenase [NAD(P)]; alcohol:NAD(P)+ oxidoreductase; aldehyde reductase (NADPH/NADH); retinal reductase
rxn36264 | alcohol dehydrogenase [NAD(P)+] | NADP + neoabietadienol <=> NADPH + H+ + neoabietadienal | EC 1.1.1.71; dG'0 6.9 +/- 0.3 kcal/mol (eQuilibrator); MetaCyc ALCOHOL-DEHYDROGENASE-NADP+-RXN; also called alcohol dehydrogenase [NAD(P)]; alcohol:NAD(P)+ oxidoreductase; aldehyde reductase (NADPH/NADH); retinal reductase
rxn36265 | alcohol dehydrogenase [NAD(P)+] | NAD + neoabietadienol <=> NADH + H+ + neoabietadienal | EC 1.1.1.71; dG'0 6.9 +/- 0.3 kcal/mol (eQuilibrator); MetaCyc ALCOHOL-DEHYDROGENASE-NADP+-RXN; also called alcohol dehydrogenase [NAD(P)]; alcohol:NAD(P)+ oxidoreductase; aldehyde reductase (NADPH/NADH); retinal reductase
rxn36266 | alcohol dehydrogenase [NAD(P)+] | NADP + neoabietadienol <=> NADPH + H+ + Palustradienal | EC 1.1.1.71; MetaCyc ALCOHOL-DEHYDROGENASE-NADP+-RXN; also called alcohol dehydrogenase [NAD(P)]; alcohol:NAD(P)+ oxidoreductase; aldehyde reductase (NADPH/NADH); retinal reductase
rxn36267 | alcohol dehydrogenase [NAD(P)+] | NAD + neoabietadienol <=> NADH + H+ + Palustradienal | EC 1.1.1.71; MetaCyc ALCOHOL-DEHYDROGENASE-NADP+-RXN; also called alcohol dehydrogenase [NAD(P)]; alcohol:NAD(P)+ oxidoreductase; aldehyde reductase (NADPH/NADH); retinal reductase
rxn36268 | alcohol dehydrogenase [NAD(P)+] | NADP + neoabietadienol => NADPH + 3 H+ + dehydroabietadienal | EC 1.1.1.71; MetaCyc ALCOHOL-DEHYDROGENASE-NADP+-RXN; also called alcohol dehydrogenase [NAD(P)]; alcohol:NAD(P)+ oxidoreductase; aldehyde reductase (NADPH/NADH); retinal reductase; not balanced as written (CI:2)
rxn36269 | alcohol dehydrogenase [NAD(P)+] | NAD + neoabietadienol => NADH + 3 H+ + dehydroabietadienal | EC 1.1.1.71; MetaCyc ALCOHOL-DEHYDROGENASE-NADP+-RXN; also called alcohol dehydrogenase [NAD(P)]; alcohol:NAD(P)+ oxidoreductase; aldehyde reductase (NADPH/NADH); retinal reductase; not balanced as written (CI:2)
rxn36270 | alcohol dehydrogenase [NAD(P)+] | NADPH + H+ + Isopimaradienal => NADP + neoabietadienol | EC 1.1.1.71; MetaCyc ALCOHOL-DEHYDROGENASE-NADP+-RXN; also called alcohol dehydrogenase [NAD(P)]; alcohol:NAD(P)+ oxidoreductase; aldehyde reductase (NADPH/NADH); retinal reductase
rxn36271 | alcohol dehydrogenase [NAD(P)+] | NADH + H+ + Isopimaradienal => NAD + neoabietadienol | EC 1.1.1.71; MetaCyc ALCOHOL-DEHYDROGENASE-NADP+-RXN; also called alcohol dehydrogenase [NAD(P)]; alcohol:NAD(P)+ oxidoreductase; aldehyde reductase (NADPH/NADH); retinal reductase
rxn36272 | alcohol dehydrogenase [NAD(P)+] | NADPH + H+ + neoabietadienal => NADP + Palustradienol | EC 1.1.1.71; MetaCyc ALCOHOL-DEHYDROGENASE-NADP+-RXN; also called alcohol dehydrogenase [NAD(P)]; alcohol:NAD(P)+ oxidoreductase; aldehyde reductase (NADPH/NADH); retinal reductase
rxn36273 | alcohol dehydrogenase [NAD(P)+] | NADH + H+ + neoabietadienal => NAD + Palustradienol | EC 1.1.1.71; MetaCyc ALCOHOL-DEHYDROGENASE-NADP+-RXN; also called alcohol dehydrogenase [NAD(P)]; alcohol:NAD(P)+ oxidoreductase; aldehyde reductase (NADPH/NADH); retinal reductase
rxn36274 | alcohol dehydrogenase [NAD(P)+] | NADPH + neoabietadienal => NADP + H+ + dehydroabietadienol | EC 1.1.1.71; MetaCyc ALCOHOL-DEHYDROGENASE-NADP+-RXN; also called alcohol dehydrogenase [NAD(P)]; alcohol:NAD(P)+ oxidoreductase; aldehyde reductase (NADPH/NADH); retinal reductase; not balanced as written (CI:-2)
rxn36275 | alcohol dehydrogenase [NAD(P)+] | NADH + neoabietadienal => NAD + H+ + dehydroabietadienol | EC 1.1.1.71; MetaCyc ALCOHOL-DEHYDROGENASE-NADP+-RXN; also called alcohol dehydrogenase [NAD(P)]; alcohol:NAD(P)+ oxidoreductase; aldehyde reductase (NADPH/NADH); retinal reductase; not balanced as written (CI:-2)
rxn36276 | alcohol dehydrogenase [NAD(P)+] | NADP + Isopimaradienol <=> NADPH + H+ + neoabietadienal | EC 1.1.1.71; MetaCyc ALCOHOL-DEHYDROGENASE-NADP+-RXN; also called alcohol dehydrogenase [NAD(P)]; alcohol:NAD(P)+ oxidoreductase; aldehyde reductase (NADPH/NADH); retinal reductase
rxn36277 | alcohol dehydrogenase [NAD(P)+] | NAD + Isopimaradienol <=> NADH + H+ + neoabietadienal | EC 1.1.1.71; MetaCyc ALCOHOL-DEHYDROGENASE-NADP+-RXN; also called alcohol dehydrogenase [NAD(P)]; alcohol:NAD(P)+ oxidoreductase; aldehyde reductase (NADPH/NADH); retinal reductase
rxn36278 | alcohol dehydrogenase [NAD(P)+] | NADP + Palustradienol <=> NADPH + H+ + Palustradienal | EC 1.1.1.71; dG'0 6.9 +/- 0.3 kcal/mol (eQuilibrator); MetaCyc ALCOHOL-DEHYDROGENASE-NADP+-RXN; also called alcohol dehydrogenase [NAD(P)]; alcohol:NAD(P)+ oxidoreductase; aldehyde reductase (NADPH/NADH); retinal reductase
rxn36279 | alcohol dehydrogenase [NAD(P)+] | NAD + Palustradienol <=> NADH + H+ + Palustradienal | EC 1.1.1.71; dG'0 6.9 +/- 0.3 kcal/mol (eQuilibrator); MetaCyc ALCOHOL-DEHYDROGENASE-NADP+-RXN; also called alcohol dehydrogenase [NAD(P)]; alcohol:NAD(P)+ oxidoreductase; aldehyde reductase (NADPH/NADH); retinal reductase
rxn36280 | alcohol dehydrogenase [NAD(P)+] | NADP + Palustradienol => NADPH + 3 H+ + dehydroabietadienal | EC 1.1.1.71; MetaCyc ALCOHOL-DEHYDROGENASE-NADP+-RXN; also called alcohol dehydrogenase [NAD(P)]; alcohol:NAD(P)+ oxidoreductase; aldehyde reductase (NADPH/NADH); retinal reductase; not balanced as written (CI:2)
rxn36281 | alcohol dehydrogenase [NAD(P)+] | NAD + Palustradienol => NADH + 3 H+ + dehydroabietadienal | EC 1.1.1.71; MetaCyc ALCOHOL-DEHYDROGENASE-NADP+-RXN; also called alcohol dehydrogenase [NAD(P)]; alcohol:NAD(P)+ oxidoreductase; aldehyde reductase (NADPH/NADH); retinal reductase; not balanced as written (CI:2)
rxn36282 | alcohol dehydrogenase [NAD(P)+] | NADPH + H+ + Isopimaradienal => NADP + Palustradienol | EC 1.1.1.71; MetaCyc ALCOHOL-DEHYDROGENASE-NADP+-RXN; also called alcohol dehydrogenase [NAD(P)]; alcohol:NAD(P)+ oxidoreductase; aldehyde reductase (NADPH/NADH); retinal reductase
rxn36283 | alcohol dehydrogenase [NAD(P)+] | NADH + H+ + Isopimaradienal => NAD + Palustradienol | EC 1.1.1.71; MetaCyc ALCOHOL-DEHYDROGENASE-NADP+-RXN; also called alcohol dehydrogenase [NAD(P)]; alcohol:NAD(P)+ oxidoreductase; aldehyde reductase (NADPH/NADH); retinal reductase
rxn36284 | alcohol dehydrogenase [NAD(P)+] | NADPH + Palustradienal => NADP + H+ + dehydroabietadienol | EC 1.1.1.71; MetaCyc ALCOHOL-DEHYDROGENASE-NADP+-RXN; also called alcohol dehydrogenase [NAD(P)]; alcohol:NAD(P)+ oxidoreductase; aldehyde reductase (NADPH/NADH); retinal reductase; not balanced as written (CI:-2)
rxn36285 | alcohol dehydrogenase [NAD(P)+] | NADH + Palustradienal => NAD + H+ + dehydroabietadienol | EC 1.1.1.71; MetaCyc ALCOHOL-DEHYDROGENASE-NADP+-RXN; also called alcohol dehydrogenase [NAD(P)]; alcohol:NAD(P)+ oxidoreductase; aldehyde reductase (NADPH/NADH); retinal reductase; not balanced as written (CI:-2)
rxn36286 | alcohol dehydrogenase [NAD(P)+] | NADP + Isopimaradienol => NADPH + H+ + Palustradienal | EC 1.1.1.71; MetaCyc ALCOHOL-DEHYDROGENASE-NADP+-RXN; also called alcohol dehydrogenase [NAD(P)]; alcohol:NAD(P)+ oxidoreductase; aldehyde reductase (NADPH/NADH); retinal reductase
rxn36287 | alcohol dehydrogenase [NAD(P)+] | NAD + Isopimaradienol => NADH + H+ + Palustradienal | EC 1.1.1.71; MetaCyc ALCOHOL-DEHYDROGENASE-NADP+-RXN; also called alcohol dehydrogenase [NAD(P)]; alcohol:NAD(P)+ oxidoreductase; aldehyde reductase (NADPH/NADH); retinal reductase
rxn36288 | alcohol dehydrogenase [NAD(P)+] | NADP + dehydroabietadienol <=> NADPH + H+ + dehydroabietadienal | EC 1.1.1.71; MetaCyc ALCOHOL-DEHYDROGENASE-NADP+-RXN; also called alcohol dehydrogenase [NAD(P)]; alcohol:NAD(P)+ oxidoreductase; aldehyde reductase (NADPH/NADH); retinal reductase
rxn36289 | alcohol dehydrogenase [NAD(P)+] | NAD + dehydroabietadienol <=> NADH + H+ + dehydroabietadienal | EC 1.1.1.71; MetaCyc ALCOHOL-DEHYDROGENASE-NADP+-RXN; also called alcohol dehydrogenase [NAD(P)]; alcohol:NAD(P)+ oxidoreductase; aldehyde reductase (NADPH/NADH); retinal reductase
rxn36290 | alcohol dehydrogenase [NAD(P)+] | NADPH + Isopimaradienal => NADP + H+ + dehydroabietadienol | EC 1.1.1.71; MetaCyc ALCOHOL-DEHYDROGENASE-NADP+-RXN; also called alcohol dehydrogenase [NAD(P)]; alcohol:NAD(P)+ oxidoreductase; aldehyde reductase (NADPH/NADH); retinal reductase; not balanced as written (CI:-2)
rxn36291 | alcohol dehydrogenase [NAD(P)+] | NADH + Isopimaradienal => NAD + H+ + dehydroabietadienol | EC 1.1.1.71; MetaCyc ALCOHOL-DEHYDROGENASE-NADP+-RXN; also called alcohol dehydrogenase [NAD(P)]; alcohol:NAD(P)+ oxidoreductase; aldehyde reductase (NADPH/NADH); retinal reductase; not balanced as written (CI:-2)
rxn36292 | alcohol dehydrogenase [NAD(P)+] | NADP + Isopimaradienol => NADPH + 3 H+ + dehydroabietadienal | EC 1.1.1.71; MetaCyc ALCOHOL-DEHYDROGENASE-NADP+-RXN; also called alcohol dehydrogenase [NAD(P)]; alcohol:NAD(P)+ oxidoreductase; aldehyde reductase (NADPH/NADH); retinal reductase; not balanced as written (CI:2)
rxn36293 | alcohol dehydrogenase [NAD(P)+] | NAD + Isopimaradienol => NADH + 3 H+ + dehydroabietadienal | EC 1.1.1.71; MetaCyc ALCOHOL-DEHYDROGENASE-NADP+-RXN; also called alcohol dehydrogenase [NAD(P)]; alcohol:NAD(P)+ oxidoreductase; aldehyde reductase (NADPH/NADH); retinal reductase; not balanced as written (CI:2)
rxn36294 | alcohol dehydrogenase [NAD(P)+] | NADP + Isopimaradienol <=> NADPH + H+ + Isopimaradienal | EC 1.1.1.71; dG'0 6.9 +/- 0.3 kcal/mol (eQuilibrator); MetaCyc ALCOHOL-DEHYDROGENASE-NADP+-RXN; also called alcohol dehydrogenase [NAD(P)]; alcohol:NAD(P)+ oxidoreductase; aldehyde reductase (NADPH/NADH); retinal reductase
rxn36295 | alcohol dehydrogenase [NAD(P)+] | NAD + Isopimaradienol <=> NADH + H+ + Isopimaradienal | EC 1.1.1.71; dG'0 6.9 +/- 0.3 kcal/mol (eQuilibrator); MetaCyc ALCOHOL-DEHYDROGENASE-NADP+-RXN; also called alcohol dehydrogenase [NAD(P)]; alcohol:NAD(P)+ oxidoreductase; aldehyde reductase (NADPH/NADH); retinal reductase
rxn36296 | alcohol dehydrogenase [NAD(P)+] | NADPH + Geranial => NADP + H+ + (+)-cis-verbenol | EC 1.1.1.71; MetaCyc ALCOHOL-DEHYDROGENASE-NADP+-RXN; also called alcohol dehydrogenase [NAD(P)]; alcohol:NAD(P)+ oxidoreductase; aldehyde reductase (NADPH/NADH); retinal reductase; not balanced as written (CI:-2)
rxn36297 | alcohol dehydrogenase [NAD(P)+] | NADH + Geranial => NAD + H+ + (+)-cis-verbenol | EC 1.1.1.71; MetaCyc ALCOHOL-DEHYDROGENASE-NADP+-RXN; also called alcohol dehydrogenase [NAD(P)]; alcohol:NAD(P)+ oxidoreductase; aldehyde reductase (NADPH/NADH); retinal reductase; not balanced as written (CI:-2)
rxn36298 | alcohol dehydrogenase [NAD(P)+] | NADPH + Geranial => NADP + H+ + (+)-trans-verbenol | EC 1.1.1.71; MetaCyc ALCOHOL-DEHYDROGENASE-NADP+-RXN; also called alcohol dehydrogenase [NAD(P)]; alcohol:NAD(P)+ oxidoreductase; aldehyde reductase (NADPH/NADH); retinal reductase; not balanced as written (CI:-2)
rxn36299 | alcohol dehydrogenase [NAD(P)+] | NADH + Geranial => NAD + H+ + (+)-trans-verbenol | EC 1.1.1.71; MetaCyc ALCOHOL-DEHYDROGENASE-NADP+-RXN; also called alcohol dehydrogenase [NAD(P)]; alcohol:NAD(P)+ oxidoreductase; aldehyde reductase (NADPH/NADH); retinal reductase; not balanced as written (CI:-2)
rxn36300 | alcohol dehydrogenase [NAD(P)+] | NADP + H+ + (-)-ipsdienol <=> NADPH + Geranial | EC 1.1.1.71; dG'0 4.1 +/- 0.7 kcal/mol (eQuilibrator); MetaCyc ALCOHOL-DEHYDROGENASE-NADP+-RXN; also called alcohol dehydrogenase [NAD(P)]; alcohol:NAD(P)+ oxidoreductase; aldehyde reductase (NADPH/NADH); retinal reductase; not balanced as written (CI:-2)
rxn36301 | alcohol dehydrogenase [NAD(P)+] | NAD + H+ + (-)-ipsdienol <=> NADH + Geranial | EC 1.1.1.71; dG'0 4.1 +/- 0.7 kcal/mol (eQuilibrator); MetaCyc ALCOHOL-DEHYDROGENASE-NADP+-RXN; also called alcohol dehydrogenase [NAD(P)]; alcohol:NAD(P)+ oxidoreductase; aldehyde reductase (NADPH/NADH); retinal reductase; not balanced as written (CI:-2)
rxn36302 | alcohol dehydrogenase [NAD(P)+] | NADP + H+ + (+)-ipsdienol <=> NADPH + Geranial | EC 1.1.1.71; dG'0 4.1 +/- 0.7 kcal/mol (eQuilibrator); MetaCyc ALCOHOL-DEHYDROGENASE-NADP+-RXN; also called alcohol dehydrogenase [NAD(P)]; alcohol:NAD(P)+ oxidoreductase; aldehyde reductase (NADPH/NADH); retinal reductase; not balanced as written (CI:-2)